Pathway figure: Factors and pathways involved in capacitation: how are they regulated?
Paper: Factors and pathways involved in capacitation: how are they regulated?. Shi-Kai Jin, et al. Oncotarget. 2017 Jan 10;8(2):3600-3627. PMC5356907, F1

Caption: Once ejaculated, removal of cholesterol from the sperm plasma membrane by albumin occurs first. Then the Ca2+ and HCO3- present in the seminal fluid enter the sperm through different channels include Catsper and NBC, respectively. Heparin and progesterone can also help take up Ca2+ into cell, increase intracellular free calcium and pH. The transmembrane movement of HCO3- has been associated with the increase in pHi as observed during capacitation. One of another early happenings during capacitation is the production of ROS, which will trigger and regulate a series of events including protein phosphorylation in a time-dependent fashion. Then spermatoza response to ROS generate the different signaling includes reversible redox signaling and activation of PKA signaling pathway by induce cAMP in a dose-dependent way. Cytosolic and mitochondrial glucose and other lectate are important to supply NADH for the sperm oxidase that produces O2·- for bull sperm capacitation. The factors which activate secondary messenger systems like sAC, then activates PKA. The function of endocannabinoid family to cAMP are controversial, some support it can induce sAC and cAMP production while others hold opposite opinion. PKA through the activation of tyrosine kinases and/or the inhibition of protein phosphatases, then allows an increase in protein phosphorylation and stimulate capacitation or acrosomal exocytosis. Other researches reveal HDL and other substances in the oviduct fluid also induce the capacitation. The function of glucose involved in capacitation remains elusive. Some papers report its absence impair the capacitation while others show glucose per se do not influence capacitation in vitro. EGF stimulates gene transcription during capacitation by activate Ras/Rho, but further mechanisms also remain unknown. The beginning of these events seems to be initiated by the elimination of cholesterol from the sperm membrane. However, all these events are necessary for the sperm to acquire fertilization capacity.
